glycine betaine degradation II (mammalian) (MetaCyc pathway)

6 reactions in ModelSEED biochemistry, ordered through shared intermediates.

1. H2O + Glycine + 5-10-Methylenetetrahydrofolate <=> L-Serine + Tetrahydrofolate
  5,10-Methylenetetrahydrofolate:glycine hydroxymethyltransferase, rxn00692; EC 2.1.2.1; dG'0 1.5 +/- 0.2 kcal/mol (openTECR)
2. L-Serine + THF-GLU-N <=> H2O + Glycine
  unnamed reaction, rxn48466; EC 2.1.2.1
3. Homocysteine + BET => L-Methionine + Dimethylglycine
  Trimethylaminoacetate:L-homosysteine S-methyltransferase, rxn02028; EC 2.1.1.5
4. H2O + Dimethylglycine + ETF-Oxidized <=> Formaldehyde + Sarcosine + ETF-Reduced
  N,N-dimethylglycine:acceptor oxidoreductase (demethylating), rxn19567; EC 1.5.8.4
5. 3 H+ + Sarcosine + 2 ETF-Oxidized + THF-GLU-N <=> Glycine + 2 ETF-Reduced
  unnamed reaction, rxn48169; EC 1.5.8.-
6. H+ + Dimethylglycine + ETF-Oxidized + THF-GLU-N <=> Sarcosine + ETF-Reduced
  unnamed reaction, rxn45098; EC 1.5.8.4

Classes: Glycine Betaine Degradation; Amine and Polyamine Degradation; Degradation/Utilization/Assimilation

Contains: glycine biosynthesis I